Slc4a2 (MGI:MGI:109351)
Organism: Mus musculus
Type: Gene Ontology causal activity model

Other statements:
- Slc4a2 (located in basolateral plasma membrane (part of epithelial cell; part of choroid plexus)) [direct assay: PMID 14592810]
- Slc4a2 (located in basolateral plasma membrane) [direct assay: PMID 21705333]